Pathway: AMP biosynthesis via salvage pathway
Organism: Leptospira biflexa serovar Patoc (strain Patoc 1 / ATCC 23582 / Paris)

Class: Purine metabolism

Sub-pathway: AMP from ADP
Step 1 of 1: Adenylate kinase, gene adk (LEPBI_I1944), UniProt B0SSF7, EC 2.7.4.3
  AMP + ATP = 2 ADP [RHEA:12973]
  Location: Cytoplasm
  Function: Catalyzes the reversible transfer of the terminal phosphate group between ATP and AMP. Plays an important role in cellular energy homeostasis and in adenine nucleotide metabolism.
  Evidence for the pathway: by sequence model
